EC 2.7.1.220: D-erythronate 4-kinase

Reaction catalysed:
- D-erythronate + ATP = 4-phospho-D-erythronate + ADP + H(+)
Comments:
- The enzyme, characterized from bacteria, is involved in a pathway for D-erythronate catabolism.
Class: Transferases (EC 2.-.-.-) > Transferring phosphorus-containing groups (EC 2.7.-.-) > Phosphotransferases with an alcohol group as acceptor (EC 2.7.1.-)
Rhea reactions: D-erythronate + ATP = 4-phospho-D-erythronate + ADP + H(+) (RHEA:52392)

Swiss-Prot proteins (1 in 1 organisms):
- Heliobacterium modesticaldum (strain ATCC 51547 / Ice1): denK (B0TBI9)
